Pathway figure: Phenylpropanoid biosynthetic pathway
Paper: Simultaneous Estimation of Twenty Eight Phenolic Compounds by a Novel and Expeditious Method Developed on Quaternary Ultra-Performance Liquid Chromatography System with a Photodiode Array Detector. Shiwani Mandhania, et al. Biomolecules. 2020 Jan;10(1):6. PMC7023218, F1

Caption: Schematic diagram of the phenylpropanoid biosynthetic pathway.
